LGALS7: innate immunity interactions
Curated in InnateDB. Organism: Homo sapiens.

- EZH2 interacts with LGALS7 (physical association). anti bait coimmunoprecipitation, epithelial cell, prostate gland, PMID 24457600; affinity chromatography technology, PMID 24457600